# Putative beta-lactamase HcpE (gene HCPE, UniProt Q9ZMJ9, HMDBP12348); also called Cysteine-rich protein E

Organism: Helicobacter pylori J99
EC: 3.5.2.6
Specific function: May hydrolyze 6-aminopenicillinic acid and 7-aminocephalosporanic acid (ACA) derivatives.
Domains: Sel1 (PF08238), TPR_8 (PF13181)

## Associated metabolites
7-Aminocephalosporanic acid

## Gene Ontology
Biological process: response to antibiotic
Cellular component: extracellular region
Molecular function: beta-lactamase activity

## References
PMID 9923682